Automatic matches of the figure's words to Homo sapiens gene names (unchecked): MISP, FENDRR, CRNDE, MIR300
Automatic matches of the figure's words to Mus musculus gene names (unchecked): Misp, Fendrr, Crnde

Caption: Regulation of the ncRNA pivot regulator on the dysfunction module. The green circle represents the module, the blue circle represents the ncRNA of the control module, and the circle size represents the number of control modules. The larger the circle, the more the number of regulations.
Paper: CUL1-Mediated Organelle Fission Pathway Inhibits the Development of Chronic Obstructive Pulmonary Disease. Ran Li, et al. Comput Math Methods Med. 2020;2020:5390107. PMC7271281, F4
Pathway figure: The ncRNA pivot regulator on the dysfunction module
